# ZDHHC16, zinc finger, DHHC-type containing 16 (Macaca mulatta)

Lipid-related gene in the LIPID MAPS Proteome Database (LMP015025). Gene ID 705982. UniProt F7GGL0.

Alternate names: probable palmitoyltransferase ZDHHC16; putative palmitoyltransferase ZDHHC16;
Map Location: chromosome:9
EC Number: 2.3.1.225
Catalytic Activity: Palmitoyl-CoA + [protein]-L-cysteine = [protein]-S-palmitoyl-L-cysteine + CoA.
Similarity: Belongs to the DHHC palmitoyltransferase family.
Similarity: Contains 1 DHHC-type zinc finger.
Similarity: Contains DHHC-type zinc finger.
GO function: protein-cysteine S-palmitoyltransferase activity (IEA); zinc ion binding (IEA)
GO component: integral component of membrane (IEA)
Domains: Zinc finger, DHHC-type, palmitoyltransferase